Pathway figure: Effects of choline in lipid metabolism pathway
Paper: Choline supplementation improves the lipid metabolism of intrauterine-growth-restricted pigs. Wei Li, et al. Asian-Australas J Anim Sci. 2018 May;31(5):686-695. PMC5930279, F1
Candidate Homo sapiens genes, from OCR of the figure and alias matching: FAS, PC, PEMT

Caption: Effects of choline in lipid metabolism pathway. FFA, free fatty acid; FAT, fatty acid translocase; ACCα, acetyl-CoA carboxylase α; FAS, fatty acid synthase; ICDH, isocitrate dehydrogenase; G6PDH, glucose 6-phosphate dehydrogenase; MDH, malate dehydrogenase; ME, malic enzyme; TC, triglyceride; CPT1A, carnitine palmitoyl transferase 1A; ATGL, adipose triglyceride lipase; HSL, hormone-sensitive lipase; TCA, tricarboxylic acid cycle; PPP, pentose phosphate pathway; P/C, pyruvate/citrate; PC, phosphatidylcholine; PE, phosphatidylethanolamine; PEMT, phosphatidylethanolamine N-methyltransferase; VLDL, low-density lipoprotein.
